Organism: Homo sapiens

Ligands in cell-cell communication lists:
CD244 (Natural killer cell receptor 2B4): listed by Cellinker (via LIANA), NicheNet v2
CRTAM (Cytotoxic and regulatory T-cell molecule): listed by Cellinker (via LIANA), NicheNet v2
IGSF21 (Immunoglobulin superfamily member 21): listed by Cellinker (via LIANA), NicheNet v2
FLT4 (Vascular endothelial growth factor receptor 3): listed by Cellinker (via LIANA)

Receptor: MUC15
Protein name: Mucin-15